MNXR204480: reaction in the MetaNetX namespace

Reaction: cerivastatin [side 1] + H(+) [side 2] + ADP [side 2] + phosphate [side 2] = cerivastatin [side 2] + ATP [side 2] + H2O [side 2]
Mass and charge balanced. Transport between compartments.
Compounds:
- cerivastatin (MNXM1368396; chebi:3558), C26H34FNO5, charge 0, SMILES COCC1=C(C(C)C)N=C(C(C)C)C(/C=C/[C@@H](O)C[C@@H](O)CC(=O)O)=C1C1=CC=C(F)C=C1
- H(+) (MNXM1; mnx:PROTON), H, charge 1, SMILES [H+]
- ADP (MNXM40333; chebi:456216), C10H12N5O10P2, charge -3, SMILES NC1=NC=NC2=C1N=CN2[C@@H]1O[C@H](COP(=O)([O-])OP(=O)([O-])[O-])[C@@H](O)[C@H]1O
- phosphate (MNXM9; chebi:43474), HO4P, charge -2, SMILES [H]OP(=O)([O-])[O-]
- ATP (MNXM3; chebi:30616), C10H12N5O13P3, charge -4, SMILES NC1=NC=NC2=C1N=CN2[C@@H]1O[C@H](COP(=O)([O-])OP(=O)([O-])OP(=O)([O-])[O-])[C@@H](O)[C@H]1O
- H2O (WATER; mnx:WATER), H2O, charge 0, SMILES [H]O[H]

The same reaction in each source database:
- VMH CRVSATPtu: Water [cytosol] + ATP [cytosol] + cerivastatin [cytosol] => h [cytosol] + ADP [cytosol] + hydrogenphosphate [cytosol] + cerivastatin [extracellular]
